iECB_1328: Methylglyoxal Metabolism
Organism: Escherichia coli B str. REL606
9 reactions and 8 genes.

1. Aminoacetone:oxygen oxidoreductase(deaminating)(flavin-containing) (AACTOOR), EC 1.4.3.4, 1.4.3.21, 1.4.3.6
   Aminoacetone + H2O + O2 => Hydrogen peroxide + Methylglyoxal + Ammonium  (cytosol)

2. Aldose reductase (methylglyoxal) (ALR2), EC 1.1.1.-
   H+ + Methylglyoxal + NADPH => Acetol cytosol + NADP+  (cytosol)
   Genes: dkgA or dkgB or yeaE or yghZ

3. Glyoxalase III (GLYOX3), EC 4.2.1.130
   H2O + Methylglyoxal => H+ + D-Lactate  (cytosol)

4. D-Lactaldehyde:NAD+ 1-oxidoreductase (LALDO2x), EC 1.1.1.79, 1.1.1.78
   H+ + Methylglyoxal + NADH => D-Lactaldehyde + NAD+  (cytosol)
   Genes: gldA

5. Lacaldehyde reductase (R-propane-1,2-diol forming) (LCARR), EC 1.1.1.77
   H+ + D-Lactaldehyde + NADH <=> (R)-Propane-1,2-diol + NAD+  (cytosol)

6. L-Lactaldehyde:NADP+ 1-oxidoreductase (LALDO3), EC 1.1.1.283, 1.2.1.49
   H+ + Methylglyoxal + NADPH => L-Lactaldehyde + NADP+  (cytosol)

7. Lactoylglutathione lyase (LGTHL), EC 4.4.1.5
   Reduced glutathione + Methylglyoxal => (R)-S-Lactoylglutathione  (cytosol)
   Genes: gloA

8. Hydroxyacylglutathione hydrolase (GLYOX), EC 3.1.2.6
   H2O + (R)-S-Lactoylglutathione => Reduced glutathione + H+ + D-Lactate  (cytosol)
   Genes: gloB

9. Methylglyoxal synthase (MGSA), EC 4.2.3.3
   Dihydroxyacetone phosphate => Methylglyoxal + Phosphate  (cytosol)
   Genes: mgsA